MNXR143448: Major Facilitator(MFS)

Reaction: 2-hydroxybutanoate (MNXM1363880) [side 1] + acetate (MNXM26) [side 2] = 2-hydroxybutanoate (MNXM1363880) [side 2] + acetate (MNXM26) [side 1]
Mass and charge balanced. Transport between compartments.
Compounds:
- 2-hydroxybutanoate (MNXM1363880; chebi:64552), C4H7O3, charge -1, SMILES CCC(O)C(=O)[O-]
- acetate (MNXM26; chebi:30089), C2H3O2, charge -1, SMILES CC(=O)[O-]
EC numbers: 2.A.1.13.1

The same reaction in each source database:
- BiGG r2087 (Major Facilitator(MFS)): Acetate [cytosol] + 2 Hydroxybutyrate C4H7O3 [extracellular] = Acetate [extracellular] + 2 Hydroxybutyrate C4H7O3 [cytosol]
